4-hydroxy-3-methylbut-2-en-1-yl diphosphate synthase (flavodoxin) (gene ISPG, UniProt Q5PNI2, HMDBP12211); also called 1-hydroxy-2-methyl-2-(E)-butenyl 4-diphosphate synthase

Organism: Salmonella enterica subsp. enterica serovar Paratyphi A str. ATCC 9150
EC: 1.17.7.3
Specific function: Converts 2C-methyl-D-erythritol 2,4-cyclodiphosphate (ME-2,4cPP) into 1-hydroxy-2-methyl-2-(E)-butenyl 4-diphosphate.
Domains: GcpE (PF04551)

Associated metabolites
2-C-Methyl-D-erythritol

Pathways
Biosynthesis of secondary metabolites (map01110); isopentenyl diphosphate biosynthesis via DXP pathway; Terpenoid backbone biosynthesis (map00900)

Gene Ontology
Biological process: terpenoid biosynthetic process; isopentenyl diphosphate biosynthetic process, methylerythritol 4-phosphate pathway
Molecular function: 4 iron, 4 sulfur cluster binding; iron ion binding; 4-hydroxy-3-methylbut-2-en-1-yl diphosphate synthase activity

References
PMID 15531882